Reactions and enzymes of one metabolic pathway
1. CTP + N-acetyl-neuraminic acid = CMP-Neu5Ac + diphosphate
   enzyme: N-acylneuraminate cytidylyltransferase (EC 2.7.7.43) [Homo sapiens CMAS; Mus musculus Cmas]; 3-deoxy-D-glycero-D-galacto-nonulopyranosonate cytidylyltransferase (EC 2.7.7.92)
   note: natural substrates
   ids: KEGG R01117; MetaCyc RXN-9990; SABIO-RK 1376; BRENDA BS388407
2. UDP-N-acetyl-alpha-D-glucosamine + H2O = N-acetyl-alpha-D-mannosamine + UDP
   enzyme: UDP-N-acetylglucosamine 2-epimerase (hydrolysing) (EC 3.2.1.183) [Homo sapiens GNE; Mus musculus Gne]
   note: natural substrates
   ids: MetaCyc RXN-9987; BRENDA BS421678
3. ATP + N-acetyl-D-mannosamine = ADP + N-acetyl-D-mannosamine 6-phosphate
   enzyme: glucokinase (EC 2.7.1.2) [Saccharomyces cerevisiae S288C EMI2, GLK1; Escherichia coli K-12 glk; Bacillus subtilis subsp. subtilis str. 168 glcK]; N-acetylglucosamine kinase (EC 2.7.1.59) [Homo sapiens NAGK; Mus musculus Nagk; Saccharomyces cerevisiae S288C NGK1; Escherichia coli K-12 nagK]; N-acylmannosamine kinase (EC 2.7.1.60) [Homo sapiens GNE, NAGK; Mus musculus Gne, Nagk; Escherichia coli K-12 nanK]
   note: natural substrates
   ids: KEGG R02705; MetaCyc NANK-RXN; SABIO-RK 2597; BRENDA BS357665
4. phosphoenolpyruvate + N-acetyl-D-mannosamine 6-phosphate + H2O = N-acetyl-beta-neuraminate 9-phosphate + phosphate
   enzyme: N-acylneuraminate-9-phosphate synthase (EC 2.5.1.57) [Homo sapiens NANS; Mus musculus Nans]
   note: natural substrates
   ids: MetaCyc RXN-9988
5. N-acetyl-beta-neuraminate 9-phosphate + H2O = N-acetyl-beta-neuraminate + phosphate
   enzyme: N-acylneuraminate-9-phosphatase (EC 3.1.3.29) [Homo sapiens NANP; Mus musculus Nanp]
   note: natural substrates
   ids: MetaCyc RXN-9989
Gene names in square brackets are Swiss-Prot proteins with that EC number.

Pathway: CMP-N-acetylneuraminate biosynthesis I (eukaryotes) (MetaCyc pathway; reactions matched in BKMS-react)